Caption: Metabolic pathway for Methylenedioxymethamphetamine (MDMA)
Paper: Development and Validation of a Disk Solid Phase Extraction and Gas Chromatography-Mass Spectrometry Method for MDMA, MDA, HMMA, HMA, MDEA, Methamphetamine and Amphetamine in Sweat. Bruno S. De Martinis, et al. J Chromatogr B Analyt Technol Biomed Life Sci. ;852(1-2):450-458. PMC2883875, F1
Pathway figure: Metabolic pathway for Methylenedioxymethamphetamine (MDMA)
